DUSP29 (Homo sapiens): relations recorded in Comparative Toxicogenomics Database

DUSP29 is affected by S-(1,2-dichlorovinyl)-L-cysteine [PMID 35811015]; aflatoxin B1 [PMID 27153756]; benzo[a]pyrene [PMID 27901495]; bisphenol A [PMID 31601247]; ethanol [PMID 20621659]; fulvestrant [PMID 31601247]; lipopolysaccharide [PMID 35811015]; testosterone [PMID 33359661].